Regulon: NihR regulon
Organism: Lactobacillus brevis ATCC 367
Source: RegPrecise 3
Regulator type: Transcription factor
Regulation mode: activator
Size: 7 genes in 2 operons
Method: comparative genomics reconstruction; positions are relative to the first gene's start codon
Biological process: Nickel homeostasis
Regulator family: CRP
Regulator locus tag: LVIS_1848
Regulog: NihR - Lactobacillaceae

Regulated operons:
Operon nihR
  Site: ATTACCAAATGTTAAG at -87 (score 4.7)
  nihR (LVIS_1848): Predicted transcriptional regulator for nickel homeostasis, Crp family
Operon PF09861-PF00731-PF01969-LSA0790-LSA0788-nixA
  Site: CTTAACATTTGGTAAT at -134 (score 4.7)
  PF09861 (LVIS_1849): Conserved hypothetical protein, PF09861 family
  PF00731 (LVIS_1850): Predicted enzyme, PF00731 family
  PF01969 (LVIS_1851): Conserved hypothetical protein, PF01969 family
  LSA0790 (LVIS_1852): ATP-utilizing enzyme of the PP-loop superfamily
  LSA0788 (LVIS_1853): Predicted glycerol uptake facilitator protein
  nixA (LVIS_1854): High-affinity nickel permease
